Chlorpromazine
Mus musculus, Comparative Toxicogenomics Database, MeSH D002746

Chlorpromazine results in increased expression of mRNA:
- Abcc4, Col1a1, Serpinh1, Slc10a1 (PMID 35708773)
- Bcl2l1, Clcf1, Ifnlr1, Pias1 (PMID 21683644)
- Nr1i3 (PMID 22310298)

Chlorpromazine affects the expression of mRNA:
- Dusp1, Fos, Fosb, Fosl1, Fosl2 (PMID 20843724)

Chlorpromazine results in decreased expression of mRNA:
- Abcb11 (PMID 35708773)
- Tuba1a (PMID 27015953)

Chlorpromazine results in increased activity of protein:
- Ache (PMID 29614332)
- Nr1i3 (PMID 12948398)

Chlorpromazine results in decreased expression of protein:
- Abcb11 (PMID 35708773)

Chlorpromazine results in decreased methylation of promoter:
- Gad1 (PMID 19110320)

Chlorpromazine results in decreased activity of:
- Tnfsf11 (PMID 21869564)

Chlorpromazine results in decreased activity of protein:
- Tnfsf11 (PMID 21869564)

Interactions in context:
- [Bile Acids and Salts co-treated with Chlorpromazine] results in decreased expression of ABCC2 mRNA (PMID 35708773)
- [Bile Acids and Salts co-treated with Chlorpromazine] results in decreased expression of ABCC3 mRNA (PMID 35708773)
- Chlorpromazine inhibits the reaction [TNFSF11 protein results in increased expression of ACP5 mRNA] (PMID 21869564)
- Chlorpromazine inhibits the reaction [TNFSF11 protein results in increased expression of CALCR mRNA] (PMID 21869564)
- Chlorpromazine inhibits the reaction [TNFSF11 protein results in increased expression of CAR2 mRNA] (PMID 21869564)
- Chlorpromazine inhibits the reaction [Tetradecanoylphorbol Acetate results in increased expression of CD44 protein] (PMID 9929743)
- Chlorpromazine inhibits the reaction [TNFSF11 protein results in increased expression of CTSK mRNA] (PMID 21869564)
- NR1I3 protein affects the reaction [Chlorpromazine results in increased expression of CYP2B10 mRNA] (PMID 12049174)
- NR1I3 protein affects the reaction [Chlorpromazine results in increased expression of CYP3A11 mRNA] (PMID 12049174)
- Chlorpromazine inhibits the reaction [TNFSF11 protein results in increased expression of DCSTAMP mRNA] (PMID 21869564)
- Valproic Acid promotes the reaction [Chlorpromazine results in decreased methylation of GAD1 promoter] (PMID 19110320)
- [Chlorpromazine co-treated with lipoteichoic acid] results in increased phosphorylation of MAPK8 protein (PMID 23238562)
- Chlorpromazine promotes the reaction [lipopolysaccharide, Escherichia coli O111 B4 results in increased phosphorylation of MAPK8 protein] (PMID 23238562)
- TIRAP gene mutant form inhibits the reaction [[Chlorpromazine co-treated with lipoteichoic acid] results in increased phosphorylation of MAPK8 protein] (PMID 23238562)
- TIRAP gene mutant form inhibits the reaction [Chlorpromazine promotes the reaction [lipopolysaccharide, Escherichia coli O111 B4 results in increased phosphorylation of MAPK8 protein]] (PMID 23238562)
- Chlorpromazine inhibits the reaction [Cadmium Chloride results in decreased expression of and affects the localization of NECTIN2 protein] (PMID 25046863)
- Chlorpromazine inhibits the reaction [TNFSF11 protein results in increased expression of NFATC1 mRNA] (PMID 21869564)
- Chlorpromazine inhibits the reaction [Corticosterone results in increased activity of NR3C1 protein] (PMID 16581232)
- RXRG protein affects the susceptibility to Chlorpromazine (PMID 10336693)
- TIRAP gene mutant form inhibits the reaction [[Chlorpromazine co-treated with lipopolysaccharide, Escherichia coli O111 B4] results in increased expression of TNF protein] (PMID 23238562)
- TIRAP gene mutant form inhibits the reaction [[Chlorpromazine co-treated with lipoteichoic acid] results in increased expression of TNF protein] (PMID 23238562)
- TIRAP protein results in increased susceptibility to [Chlorpromazine co-treated with lipopolysaccharide, Escherichia coli O111 B4] (PMID 23238562)
- TIRAP protein results in increased susceptibility to [Chlorpromazine co-treated with lipoteichoic acid] (PMID 23238562)
- [Chlorpromazine co-treated with lipopolysaccharide, Escherichia coli O111 B4] results in increased expression of TNF protein (PMID 23238562)
- [Chlorpromazine co-treated with lipoteichoic acid] results in increased expression of TNF protein (PMID 23238562)
- Chlorpromazine inhibits the reaction [hydroquinone results in increased expression of TNF protein] (PMID 22414385)
- Chlorpromazine inhibits the reaction [[hydroquinone results in increased expression of TNF protein] which results in increased susceptibility to Methacholine Chloride] (PMID 22414385)
- pyrazolanthrone inhibits the reaction [TNF protein results in increased susceptibility to Chlorpromazine] (PMID 20371967)
- TNF protein results in increased susceptibility to Chlorpromazine (PMID 20371967)

Effects on cell and tissue processes:
- Chlorpromazine results in decreased apoptotic process, in Hepatocytes (PMID 11270976)
- Bile Acids and Salts promotes the reaction [Chlorpromazine results in decreased ATP biosynthetic process], in Liver (PMID 35708773)
- Chlorpromazine results in decreased ATP biosynthetic process, in Liver (PMID 35708773)
- Chlorpromazine results in increased bile acid and bile salt transport, in Liver (PMID 35708773)
- [Chlorpromazine results in increased bile acid and bile salt transport] which results in increased uptake of Bile Acids and Salts, in Liver (PMID 35708773)
- [Chlorpromazine results in increased bile acid and bile salt transport] which results in increased uptake of Chenodeoxycholic Acid, in Liver (PMID 35708773)
- [Chlorpromazine results in increased bile acid and bile salt transport] which results in increased uptake of Cholic Acid, in Liver (PMID 35708773)
- [Chlorpromazine results in increased bile acid and bile salt transport] which results in increased uptake of Deoxycholic Acid, in Liver (PMID 35708773)
- [Chlorpromazine results in increased bile acid and bile salt transport] which results in increased uptake of hyodeoxycholic acid, in Liver (PMID 35708773)
- [Chlorpromazine results in increased bile acid and bile salt transport] which results in increased uptake of Taurodeoxycholic Acid, in Liver (PMID 35708773)
- [Chlorpromazine results in increased bile acid and bile salt transport] which results in increased uptake of Ursodeoxycholic Acid, in Liver (PMID 35708773)
- Chlorpromazine results in decreased bile acid secretion, in Hepatocytes, Cells, Cultured (PMID 27160211)
- [Chlorpromazine results in decreased bile acid secretion] which results in decreased secretion of Taurocholic Acid, in Hepatocytes, Cells, Cultured (PMID 27160211)
- [Chlorpromazine results in increased cellular response to UV] which results in decreased cellular metabolic process, in 3T3 Cells (PMID 32815004)
- Chlorpromazine results in increased cellular response to UV, in 3T3 Cells (PMID 32815004)
- Chlorpromazine inhibits the reaction [hydroquinone results in increased mast cell degranulation], in Trachea (PMID 22414385)
- Chlorpromazine results in increased positive regulation of bile acid biosynthetic process, in Liver (PMID 35708773)
- Chlorpromazine results in increased positive regulation of cell death, in Embryonic Stem Cells, Cells, Cultured (PMID 27015953)
- Chlorpromazine results in increased positive regulation of cell death, in Neural Stem Cells, Cells, Cultured (PMID 27015953)
- Chlorpromazine inhibits the reaction [3-(2-hydroxy-4-(1,1-dimethylheptyl)phenyl)-4-(3-hydroxypropyl)cyclohexanol results in increased positive regulation of clathrin-dependent endocytosis], in Neural Stem Cells, Cell Line, Tumor (PMID 27513693)
- Chlorpromazine inhibits the reaction [[3-(2-hydroxy-4-(1,1-dimethylheptyl)phenyl)-4-(3-hydroxypropyl)cyclohexanol results in increased positive regulation of clathrin-dependent endocytosis] which results in increased positive regulation of G protein-coupled receptor internalization], in Neural Stem Cells, Cell Line, Tumor (PMID 27513693)
- Chlorpromazine inhibits the reaction [[[3-(2-hydroxy-4-(1,1-dimethylheptyl)phenyl)-4-(3-hydroxypropyl)cyclohexanol results in increased positive regulation of clathrin-dependent endocytosis] which results in increased positive regulation of G protein-coupled receptor internalization] which affects the localization of CNR1 protein], in Neural Stem Cells, Cell Line, Tumor (PMID 27513693)
- Chlorpromazine inhibits the reaction [(3R)-((2,3-dihydro-5-methyl-3-((4-morpholinyl)methyl)pyrrolo-(1,2,3-de)-1,4-benzoxazin-6-yl)(1-naphthalenyl))methanone results in increased positive regulation of clathrin-dependent endocytosis], in Neural Stem Cells, Cell Line, Tumor (PMID 27513693)
- Chlorpromazine inhibits the reaction [[(3R)-((2,3-dihydro-5-methyl-3-((4-morpholinyl)methyl)pyrrolo-(1,2,3-de)-1,4-benzoxazin-6-yl)(1-naphthalenyl))methanone results in increased positive regulation of clathrin-dependent endocytosis] which results in increased positive regulation of G protein-coupled receptor internalization], in Neural Stem Cells, Cell Line, Tumor (PMID 27513693)
- Chlorpromazine inhibits the reaction [[[(3R)-((2,3-dihydro-5-methyl-3-((4-morpholinyl)methyl)pyrrolo-(1,2,3-de)-1,4-benzoxazin-6-yl)(1-naphthalenyl))methanone results in increased positive regulation of clathrin-dependent endocytosis] which results in increased positive regulation of G protein-coupled receptor internalization] which affects the localization of CNR1 protein], in Neural Stem Cells, Cell Line, Tumor (PMID 27513693)
- Chlorpromazine results in decreased positive regulation of clathrin-dependent endocytosis, in Neural Stem Cells, Cell Line, Tumor (PMID 27513693)
- Chlorpromazine results in increased response to UV-A, in Skin (PMID 10808132)
- Chlorpromazine inhibits the reaction [hydroquinone promotes the reaction [Methacholine Chloride results in increased vasoconstriction]], in Trachea (PMID 22414385)
